Possible Homo sapiens genes, matched automatically to the figure's text: IRS1, MYD88, TRAF6, TLR4, TNF, FAS, VCAM1, ICAM1

Caption: Signaling pathway mediated by Escherichia coli lipopolysaccharides (LPSs). At the plasma membrane of target cells, LPS binds to TLR4 that recruits MyD88, facilitating the activation of IRAK and TRAF6. Subsequently, these proteins initiate the activation of MAPK and NF-κB pathways, involving JNK and IKK, respectively. This culminates in the activation of AP-1 and NF-κB transcription factors which leads to the production of inflammatory cytokines and oxidative stress. In the adipose tissue, LPS alters the production of specific adipokines and alters lipid metabolism, thereby inciting insulin resistance. Indeed, TLR activation abrogates the insulin signaling cascade through activation of kinases like JNK that promote serine phosphorylation of IRS-1 and disruption of the PI3K/Akt/AS160 pathway responsible for GLUT4 translocation to the plasma membrane, and thus glucose uptake. In parallel, in endothelial cells, LPS promotes the production of adhesion molecules, causing macrophage infiltration
Paper: Adipokines and Bacterial Metabolites: A Pivotal Molecular Bridge Linking Obesity and Gut Microbiota Dysbiosis to Target. Teva Turpin, et al. Biomolecules. 2023 Dec;13(12). PMC10742113, F3
Pathway figure: Signaling pathway mediated by Escherichia coli lipopolysaccharides (LPSs)
